Target: INO80D
Organism: Homo sapiens
Identifier: Q53TQ3
Protein name: INO80 complex subunit D

Regulation collected from pathway and interaction resources:
1. HIF1A (Hypoxia-inducible factor 1-alpha) regulates transcription of INO80D [HTRIdb; PMID 19828020]

Intercellular roles and location: intracellular